# HrcA - Sphingomonadales

Organism: Sphingomonadales
Source: RegPrecise 3
Regulator type: Transcription factor
Regulation mode: repressor
Genomes: Erythrobacter sp. NAP1 (2 genes); Zymomonas mobilis subsp. mobilis ZM4 (2 genes); Novosphingobium aromaticivorans DSM 12444 (2 genes); Erythrobacter litoralis HTCC2594 (2 genes); Sphingopyxis alaskensis RB2256 (2 genes); Sphingomonas wittichii RW1 (2 genes); Sphingobium japonicum UT26S (2 genes)
Most common sites: CTGGCACTCTTATGCCAAGAGTGCCAA, TTGGCACTTCGCAAGGGAGAGTGCCAG, CTGGCACTCTCGGGTTGAGAGTGCCAA, CTGGCACTCTCTGGACGAGAGTGCCAA, TTAGCACTCTCCTGTGGCGAGTGCTAA, CTGGCACTCGCTTCCGGTGAGTGCTAA

Regulated gene orthologs, most conserved first:
- groS (Heat shock protein 60 family co-chaperone GroES): 7 of 7 genomes (NAP1_11773, ZMO1928, Saro_0034, ELI_14405, Sala_0453, Swit_3375, SJA_C1-21260)
- groL (Heat shock protein 60 family chaperone GroEL): 7 of 7 genomes (NAP1_11778, ZMO1929, Saro_0035, ELI_14400, Sala_0452, Swit_3376, SJA_C1-21250)

Biological process: Heat shock response
Effector: Heat shock
Regulator family: HrcA
